# C1y-C1y:*-*:C1y+C1y+O1a-C1y+C1y+O1a
KEGG reaction class RC00289 (atom-type changes at the reaction centre, the different atoms and the matched atoms)

[Substrate-product pairs]
* D-Tagaturonate / D-Fructuronate
* 1,2-Diacyl-3-beta-D-galactosyl-sn-glycerol / 3-D-Glucosyl-1,2-diacylglycerol
* UDP-N-acetyl-2-amino-2-deoxy-D-glucuronate / UDP-N-acetyl-D-galactosaminuronic acid
* dTDP-6-deoxy-beta-L-talose / dTDP-L-rhamnose
* 4-O-beta-D-Mannopyranosyl-D-glucopyranose / Mannobiose
* UDP-glucuronate / UDP-D-galacturonate
* Butirosin A / Butirosin B
* 6-Sulfo-beta-D-quinovose / 6-Sulfo-D-rhamnose
* UDP-N-acetyl-alpha-D-glucosamine / UDP-N-acetyl-D-galactosamine
* N-Acetyl-D-glucosaminyldiphosphoundecaprenol / N-Acetyl-alpha-D-galactosaminyl-diphospho-ditrans,octacis-undecaprenol
* UDP-glucosamine / UDP-galactosamine
* dTDP-glucose / dTDP-galactose
* D-Glucosamine 6-phosphate / D-Galactosamine 6-phosphate
* UDP-glucose / UDP-alpha-D-galactose
* GDP-L-galactose / GDP-L-gulose
* D-Fructose 6-phosphate / D-Tagatose 6-phosphate
* Cellobiose / 4-O-beta-D-Glucopyranosyl-D-mannose

[Reactions]
* D-Tagaturonate <=> D-Fructuronate (R11624)
* 3-D-Glucosyl-1,2-diacylglycerol <=> 1,2-Diacyl-3-beta-D-galactosyl-sn-glycerol (R11080)
* UDP-N-acetyl-2-amino-2-deoxy-D-glucuronate <=> UDP-N-acetyl-D-galactosaminuronic acid (R08706)
* dTDP-6-deoxy-beta-L-talose <=> dTDP-L-rhamnose (R10279)
* Mannobiose <=> 4-O-beta-D-Mannopyranosyl-D-glucopyranose (R10810)
* UDP-glucuronate <=> UDP-D-galacturonate (R01385)
* Butirosin B <=> Butirosin A (R08911)
* 6-Sulfo-beta-D-quinovose <=> 6-Sulfo-D-rhamnose (R12996)
* UDP-N-acetyl-alpha-D-glucosamine <=> UDP-N-acetyl-D-galactosamine (R00418)
* N-Acetyl-D-glucosaminyldiphosphoundecaprenol <=> N-Acetyl-alpha-D-galactosaminyl-diphospho-ditrans,octacis-undecaprenol (R10554)
* UDP-glucosamine <=> UDP-galactosamine (R03881)
* dTDP-glucose <=> dTDP-galactose (R02984)
* D-Glucosamine 6-phosphate <=> D-Galactosamine 6-phosphate (R12220)
* UDP-glucose <=> UDP-alpha-D-galactose (R00291)
* GDP-L-gulose <=> GDP-L-galactose (R07673)
* D-Tagatose 6-phosphate <=> D-Fructose 6-phosphate (R11623)
* Cellobiose <=> 4-O-beta-D-Glucopyranosyl-D-mannose (R01445)

[Pathways]
* Pentose and glucuronate interconversions (rn00040)
* Galactose metabolism (rn00052)
* Ascorbate and aldarate metabolism (rn00053)
* Amino sugar and nucleotide sugar metabolism (rn00520)
* Polyketide sugar unit biosynthesis (rn00523)
* Neomycin, kanamycin and gentamicin biosynthesis (rn00524)
* Biosynthesis of various nucleotide sugars (rn00541)
* Glycerolipid metabolism (rn00561)
* Metabolic pathways (rn01100)
* Biosynthesis of secondary metabolites (rn01110)
* Microbial metabolism in diverse environments (rn01120)
* Biosynthesis of cofactors (rn01240)
* Biosynthesis of nucleotide sugars (rn01250)

[Orthologs]
* UDP-glucose 4-epimerase [EC:5.1.3.2] (K01784)
* UDP-N-acetylglucosamine/UDP-N-acetyl-alpha-D-glucosaminouronate 4-epimerase [EC:5.1.3.7 5.1.3.45] (K02473)
* UDP-glucuronate 4-epimerase [EC:5.1.3.6] (K08679)
* GDP-D-mannose 3', 5'-epimerase [EC:5.1.3.18 5.1.3.-] (K10046)
* cellobiose epimerase [EC:5.1.3.11] (K16213)
* UDP-glucose 4-epimerase [EC:5.1.3.2] (K17716)
* dTDP-L-rhamnose 4-epimerase [EC:5.1.3.25] (K17947)
* sulfoquinovose isomerase [EC:5.3.1.31] (K18479)
* monoglucosyldiacylglycerol epimerase [EC:5.1.3.34] (K20024)
* NAD+-dependent dehydrogenase [EC:1.1.1.-] (K20569)
* NADPH-dependent reductase [EC:1.1.1.-] (K20570)
* tagaturonate epimerase [EC:5.1.2.7] (K21619)
* D-tagatose 6-phosphate 4-epimerase [EC:5.1.3.40] (K21622)
* UDP-N-acetyl-alpha-D-glucosaminouronate 4-epimerase [EC:5.1.3.45] (K22925)
* D-glucosamine-6-phosphate 4-epimerase [EC:5.1.3.42] (K28125)
